A compound

Properties
- Formula: C40H56O
- Exact mass: 552.4331
- Mol weight: 552.87

Classification
- Lipids > PR  Prenol lipids > PR01 Isoprenoids > PR0107 C40 isoprenoids (tetraterpenes)
- Phytochemical compounds > Terpenoids > Carotenoids and apocarotenoids > Carotenoids

The compound described above: Lycoxanthin
KEGG compound C08603

Cross-references
- CAS: 19891-74-8
- PubChem: 10796
- LIPIDMAPS: LMPR01070276
- KNApSAcK: C00003778
- NIKKAJI: J15.176I
